MNXR178188: Phospholipase A2

Reaction: Lecithin + H2O = 1-Acylglycero-Phosphocholines + Carboxylates
Not balanced or not checked.
Compounds:
- Lecithin (MNXM1107699; seedM:cpd11624), C10H18NO8P*2, charge 0, SMILES [*]C(=O)OCC(COP(=O)([O-])OCC[N+](C)(C)C)OC([*])=O
- H2O (WATER; mnx:WATER), H2O, charge 0, SMILES [H]O[H]
- 1-Acylglycero-Phosphocholines (MNXM343288; seedM:cpd28647)
- Carboxylates (MNXM496984; seedM:cpd26675), CHO2*, charge 0, SMILES [*]C(=O)O[H]
EC numbers: 3.1.1.4 (phospholipase A2)

The same reaction in each source database:
- ModelSEED rxn28077 (Phospholipase A2; Lecithinase A; PHOSPHOLIPASE-A2-RXN.m; Phosphatidase; Phosphatidolipase; Phosphatidylcholine 2-acylhydrolase; intracellular membrane-associated calcium-independent phospholipase A2 gamma): H2O + Lecithin = Carboxylates + 1-Acylglycero-Phosphocholines
- ModelSEED rxn38262 (PHOSPHOLIPASE-A2-RXN.n; Lecithinase A; Phosphatidase; Phosphatidolipase; Phosphatidylcholine 2-acylhydrolase; Phospholipase A2; intracellular membrane-associated calcium-independent phospholipase A2 gamma): H2O + Lecithin = Carboxylates + 1-Acylglycero-Phosphocholines
